Reaction: butanal + ferrocyanide = butan-1-ol + ferricyanide
Not balanced or not checked.
Compounds:
- butanal (MNXM1017; chebi:15743), C4H8O, charge 0, SMILES CCCC=O
- ferrocyanide (MNXM729733; chebi:5032), C6FeN6, charge -4, SMILES N#C[Fe-4](C#N)(C#N)(C#N)(C#N)C#N
- butan-1-ol (MNXM3230; chebi:28885), C4H10O, charge 0, SMILES CCCCO
- ferricyanide (MNXM729731; chebi:5020), C6FeN6, charge -3, SMILES N#C[Fe-3](C#N)(C#N)(C#N)(C#N)C#N

The same reaction in each source database:
- SABIO-RK: Hexacyanoferrate(III) + 1-Butanol = Butanal + Hexacyanoferrate(II)

Names: alcohol dehydrogenase (azurin)
EC numbers: 1.1.9.1 (alcohol dehydrogenase (azurin))
Source identifiers: SABIO-RK 14686
MetaNetX MNXR172521
